# Thien-2-ylacetate
KEGG compound C02595
Also called: 2-Thiopheneacetic acid; 2-Thienylacetic acid

[Properties]
  Formula: C6H6O2S
  Exact mass: 142.0089
  Mol weight: 142.1756

[Cross-references]
  CAS: 1918-77-0
  PubChem: 5586
  ChEBI: 45807
  PDB-CCD: SPA[PDBj]
  NIKKAJI: J86.569I
